RTL10 (Homo sapiens): relations recorded in Comparative Toxicogenomics Database

RTL10 is affected by 1,1,1-Trichloro-2-(o-chlorophenyl)-2-(p-chlorophenyl)ethane [PMID 19371625]; N(alpha)-methyl-L-tryptophan [PMID 31054353]; Resveratrol [PMID 19371625]; acrylamide [PMID 32763439]; aflatoxin B1 [PMID 27153756]; bisphenol A [PMID 19371625]; calcitriol [PMID 16002434]; copper(II) sulfate [PMID 19549813]; diallyl trisulfide [PMID 34995734]; dicrotophos [PMID 28302478]; doxorubicin [PMID 29803840]; formaldehyde [PMID 20655997, 23649840]; genistein [PMID 19371625]; sulforaphane [PMID 31838189]; testosterone [PMID 33359661]; urethane [PMID 28818685]; valproic acid [PMID 25979313]; zearalenone [PMID 19371625].